HGF Signaling in Keratinocytes (SBML model, repository farinasm/boolevard) (part 1 of 2)

Publication: PMID 22962472

Compartments: extracellular; cytosol

Species
- EGF: symbol S_8; in extracellular; fixed
- DUSP1: symbol S_10; in extracellular; fixed
- HGF: symbol S_11; in extracellular; fixed
- PTEN: symbol S_51; in extracellular; fixed
- PAI-1: symbol S_57; in extracellular; fixed
- AKAP12: symbol S_68; in extracellular; fixed
- Ca: symbol S_1; in cytosol; initial 0; levels 0-1. Calcium Ion PubChem ID:
- Mekk7: symbol S_2; in cytosol; initial 0; levels 0-1. Mitogen-activated protein kinase kinase kinase 7 [ Homo sapiens (human) ] UniProt ID:&
- RSK: symbol S_3; in cytosol; initial 0; levels 0-1. Ribosomal protein S6 kinase, 90kDa, polypeptide 1 [Homosapiens (human)]
- EGFR: symbol S_4; in cytosol; initial 0; levels 0-1. EGFR_PM is ON when EGF AND (PKC is OFF), unless ({EGF AND Cbl} are ON} AND PKC is OFF). Independently of that, EGFR_PM can also be ON if (PKC AND Ca) are ON AND (alpha-q_R OR alpha-i_R OR alpha-12_13_R) are ON. PTP1b is a negative regulator, but because it is more involved in the recycling endosome (not included in our network), it will fall out of logic {[30], [3], Bourdeau}. ==[[EGFR_PM]]== =
- CellMigration: symbol S_5; in cytosol; initial 0; levels 0-1. Represents a cell migration event [1].
- PTGS2: symbol S_6; in cytosol; initial 0; levels 0-1. Prostaglandin-endoperoxide synthase 2 (prostaglandin G/H synthase and cyclooxygenase) [Homo sapiens (human)]
- Shc: symbol S_7; in cytosol; initial 0; levels 0-1. Src homology 2 domain containing transforming protein 1 UniProt ID:P29353 Gene Name: SHC1 Gene ID: 6464
- Mkk3: symbol S_9; in cytosol; initial 0; levels 0-1. Mitogen-activated protein kinase kinase 3 [Homo sapiens(human)]
- MLK3: symbol S_12; in cytosol; initial 0; levels 0-1. Mitogen-activated protein kinase kinase kinase 11 UniProt ID: Q16584
- p38: symbol S_13; in cytosol; initial 0; levels 0-1. Mitogen-activated protein kinase 14 UniProt ID: Q16539
- Mkk6: symbol S_14; in cytosol; initial 0; levels 0-1. Mitogen-activated protein kinase kinase 6 UniProt ID: P52564
- DOCK180: symbol S_15; in cytosol; initial 0; levels 0-1. Dedicator of cytokinesis 1 [Homo sapiens(human)] U
- MET: symbol S_16; in cytosol; initial 0; levels 0-1. Met proto-oncogene [Homo sapiens (human)]
- ATF2: symbol S_17; in cytosol; initial 0; levels 0-1. Activating transcription factor 2 [Homo sapiens(human)]
- Plasmin: symbol S_18; in cytosol; initial 0; levels 0-1. Plasminogen [Homo sapiens(human)]
- CCL20: symbol S_19; in cytosol; initial 0; levels 0-1. Chemokine (C-C motif) ligand 20 [Homo sapiens (human)]
- uPA: symbol S_20; in cytosol; initial 0; levels 0-1. Plasminogen activator, urokinase [Homo sapiens(human)]
- Grb2: symbol S_21; in cytosol; initial 0; levels 0-1. Growth factor receptor-bound protein 2 Uniprot Accession ID: Q60631
- ETS: symbol S_22; in cytosol; initial 0; levels 0-1. v-ets avian erythroblastosis virus E26 oncogene homolog 1 [
- SOS: symbol S_23; in cytosol; initial 0; levels 0-1. Son of sevenless homolog 1 (Drosophila) [Homo sapiens (human)] Uniprot ID: Q07889
- Raf: symbol S_24; in cytosol; initial 0; levels 0-1. Zinc fingers and homeoboxes 2 [Homosapiens (human)] Uniprot ID: P04049
- AP1: symbol S_25; in cytosol; initial 0; levels 0-1. Sub unit of homo- or heterodimer protein: Ap1 UniProt ID: P05412
- DAG: symbol S_26; in cytosol; initial 0; levels 0-1. Diacylglycerol PubChem ID: 6026790
- cFOS: symbol S_27; in cytosol; initial 0; levels 0-1. Proto-oncogene c-Fos UniProt ID: P01100 Gene Name: FOS Gene ID: 23
- PKC: symbol S_28; in cytosol; initial 0; levels 0-1. The protein kinase c family consists of 15 isozymes in humans [49]. Protein Kinase C alpha Uniprot ID: P17252 Gene Name: PRKCA Gene ID:5578
- CDK2: symbol S_29; in cytosol; initial 0; levels 0-1. Cyclin-dependent kinase 2 [Homo sapiens(human)]
- PAK2: symbol S_30; in cytosol; initial 0; levels 0-1. p21 protein (Cdc42/Rac)-activated kinase 2 [Homo sapiens(human)]
- Mkk4: symbol S_31; in cytosol; initial 0; levels 0-1. Dual specificity mitogen-activated protein kinase kinase 4 UniProt ID: P45985
- EGR1: symbol S_32; in cytosol; initial 0; levels 0-1. Early growth response 1 [Homo sapiens (human)]
- Ras: symbol S_33; in cytosol; initial 0; levels 0-1
- C3G: symbol S_34; in cytosol; initial 0; levels 0-1. Rap guanine nucleotide exchange factor (GEF) 1 [Homo sapiens (human)]
- cMYC: symbol S_35; in cytosol; initial 0; levels 0-1. v-myc myelocytomatosis viral oncogene homolog UniProt ID: P01106
- CDKN1A: symbol S_36; in cytosol; initial 0; levels 0-1. Cyclin-dependent kinase inhibitor 1A (p21, Cip1) [Homo sapiens (human)]
- PAK1: symbol S_37; in cytosol; initial 0; levels 0-1. P21/cdc42/Rac-1 activated kinase UniProt ID: Q13153 Gene Name: PAK1 Gene ID: 5058
- Proliferation: symbol S_38; in cytosol; initial 0; levels 0-1. Indication of cellular proliferation activities.
- IL8: symbol S_39; in cytosol; initial 0; levels 0-1. Interleukin 8 [Homo sapiens (human)] UniProt
- CDKN2A: symbol S_40; in cytosol; initial 0; levels 0-1. Cyclin-dependent kinase inhibitor 2A [Homo sapiens(human)]
- CTGF: symbol S_41; in cytosol; initial 0; levels 0-1. Connective tissue growth factor [Homo sapiens(human)]
- PLC_g: symbol S_42; in cytosol; initial 0; levels 0-1. Phospholipase C, gamma 1 (PLCG1) UniProt Accession ID: P19174 Gene Name: PLCG1 NCBI Gene ID: 5535
- Fak: symbol S_43; in cytosol; initial 0; levels 0-1. Protein tyrosine kinase 2 [Homo sapiens (human)]
- Rap1: symbol S_44; in cytosol; initial 0; levels 0-1
- MMP1_10: symbol S_45; in cytosol; initial 0; levels 0-1. Matrix metallopeptidase 1 (interstitial collagenase) [Homo sapiens (human)]